The Hippo signaling pathway and the interaction between lncRNAs and the pathway
Long noncoding RNAs: fine-tuners hidden in the cancer signaling network. Shanshan Zhao, et al. Cell Death Discov. 2021;7:283. PMC8505617, F2

After receiving the upstream signals, the core kinase combination, including LATS1, LATS2, MST1, MST2, SAV1, and MOB1, are activated and cooperate to phosphorylate YAP and TAZ. Phosphorylated YAP/TAZ underdo retention by 14-3-3 proteins or proteasomal degradation. When dephosphorylation of YAP and TAZ occurs, they translocate to the nucleus and interact with TEADs and SMADs to promote downstream gene transcription.
